ATP6V0A1, ATPase, H+ transporting, lysosomal V0 subunit a1 (Macaca mulatta)
============================================================

Lipid-related gene in the LIPID MAPS Proteome Database (LMP013847). Gene ID 677865.

Alternate names: ATPase, H+ transporting, lysosomal V0 subunit a1; lysosomal (H )-transporting ATPase V0 subunit A;
Map Location: chromosome:16